MNXR120700: reaction in the MetaNetX namespace

Reaction: 4 S-adenosyl-L-homocysteine (MNXM1102167) + 4 diphosphate (MNXM11) + 2 a non-ribosomal peptide synthase (MNXM163262) + triostin A dithiol (MNXM165196) + 8 H(+) (MNXM1) + 4 AMP (MNXM728294) = 4 S-adenosyl-L-methionine (MNXM1363767) + 2 a quinoxaline-2-carboxyl-D-seryl-L-alanyl-[non-ribosomal peptide synthase] (MNXM165101) + 2 L-valine (MNXM199) + 4 ATP (MNXM3) + 2 L-cysteine (MNXM738068)
Mass and charge balanced.
EC numbers: 6.3.2

The same reaction in each source database:
- MetaCyc RXN-17157: 4 S-adenosyl-L-methionine + 2 a quinoxaline-2-carboxyl-D-seryl-L-alanyl-[non-ribosomal peptide synthase] + 2 L-cysteine + 2 L-valine + 4 ATP => triostin A dithiol + 2 a non-ribosomal peptide synthase + 4 AMP + 4 diphosphate + 8 H+ + 4 S-adenosyl-L-homocysteine
